# hsa-miR-4642

Organism: Mus musculus
Source: miRTarBase
Content: experimentally tested microRNA to target interactions; genes are those of the organism named

Weak evidence from HITS-CLIP聽, PMID 24038734 (1):
- Cd59a (CD59a antigen)
